Corynebacterium tuberculostearicum strain DSM 44922 (BioModels MODEL2407310001): Isoquinoline alkaloid biosynthesis
Organism: Corynebacterium tuberculostearicum
1 reaction and 2 genes.
The model assigns no subsystems; reactions are grouped by the KEGG pathway of their KEGG reaction, so a group may be only a fragment of its pathway.

1. Tyrosine transaminase, EC 2.6.1.1, 2.6.1.5, 2.6.1.57, 2.6.1.9
   2-Oxoglutarate + L-Tyrosine ⇌ 3-(4-Hydroxyphenyl)pyruvate + L-Glutamate  (cytosol)
   Genes: WP_179387070.1 or WP_179387426.1